MTMR14 (Homo sapiens): relations recorded in HumanCyc
These relations were computed from reaction records, so a cited paper may support only one of the underlying steps.

MTMR14 catalyses a step that precedes the step catalysed by OC90 [PMID 17008356]; PIGA [PMID 8900170, 9463366, 10944123, 16162815, 17008356, 19590496 and 2 more]; PIGC [PMID 8900170, 9463366, 10944123, 16162815, 17008356, 19590496 and 2 more]; PIGH [PMID 8900170, 9463366, 10944123, 16162815, 17008356, 19590496 and 2 more]; PIGP [PMID 8900170, 9463366, 10944123, 16162815, 17008356, 19590496 and 2 more]; PIGQ [PMID 8900170, 9463366, 10944123, 16162815, 17008356, 19590496 and 2 more]; PIGY [PMID 8900170, 9463366, 10944123, 16162815, 17008356, 19590496 and 2 more]; PLA2G1B [PMID 2925608, 7060561, 8300559, 9188469, 10224048, 10455175 and 19 more].